Organism: Arabidopsis thaliana
Assembly: Heterotetramer

Components:
- jasmonates (CHEBI:24937), 1 copy
- zinc(2+) (CHEBI:29105), 3 copies
- COI1 (Coronatine-insensitive protein 1, UniProt O04197), 1 copy
- ASK8 (SKP1-like protein 8, UniProt Q9LSY1), 1 copy
- RBX1B (RING-box protein 1b, UniProt Q9M2B0), 1 copy
- CUL2 (Cullin-2, UniProt Q9SRZ0), 1 copy

EC: 2.3.2.27
Evidence: biological system reconstruction evidence based on inference from background scientific knowledge used in manual assertion (ECO:0005547)
References: PMID 21554755, PMID 20927106

Complex: SCF(COI1) ubiquitin ligase complex, variant CUL2-RBX1B-ASK8
Complex Portal accession: CPX-1499
Also called: CRL1 complex; Cullin-RING Ligase 1 complex; Cullin-RING ubiquitin Ligase 1 complex; Cullin-Really Interesting New Gene E3 Ligase 1; Cullin-RING E3 ubiquitin ligase 1; SCF-COI1 ubiquitin-ligase complex

SCF(COI1) is a member of the SCF (Skp1-Cullin-F-box) E3 ubiquitin ligase family, which catalyse the last step of ubiquitination cascade, promoting transfer of ubiquitin from an E2 enzyme to form a covalent bond with a substrate lysine. It perceives jasmonate signal and degrades Jasmonate ZIM Domain (JAZ) proteins, which repress the transcription factor MYC2 (Q39204) that binds to cis-acting elements of jasmonate response genes.

Properties: CUL2 is rigid and elongated and functions as a scaffold in the complex. ASK8 binds to the N-terminal Cullin repeat region 1 of CUL2 (CR1) and acts as an adapter recruiting the F-box protein COI1 which binds jasmonate and the substrate JAZ proteins. RBX1B binds to the C-terminal cullin-homology domain of CUL2 (CH) and recruits the E2 enzyme. N-terminal tri-helical F-box motif of COI1 binds to ASK8 via its C-terminal horseshoe-shaped solenoid domain formed by 18 tandem leucine-rich repeats (LRR). The top surface of the COI1 LRR domain has three long intra-repeat loops (loop-2, loop-12 and loop-14) that are involved in hormone and polypeptide substrate binding. The short Glu200-Val220 sequence of JAZ family protein TIFY10A (Q9LMA8) functions as the JAZ1 degron. Inositol pentakisphosphate functions as a cofactor of COI1 and potentiates jasmonate perception by the complex.

Gene Ontology: SCF ubiquitin ligase complex (GO:0019005); jasmonic acid mediated signaling pathway (GO:0009867); response to jasmonic acid (GO:0009753)